Rexo1: innate immunity interactions
Curated in InnateDB. Organism: Mus musculus.

Complex of 291 interactors (physical association; G3bp1 rna, Mug1 rna, Sepsecs rna, Kif24 rna, Rtn3 rna, Tmem210 rna, Bpifb5 rna, Bcas1 rna, Mamld1 rna, 4933411K16Rik rna, Mfge8 rna, Tead3 rna, Cope rna, P4htm rna, Dnttip1 rna, Rab11fip2 rna, Dnajc10 rna, Src rna, Fbxo28 rna, Fstl4 rna, Mrpl15 rna, Zc3h10 rna, Mob3b rna, Mt4 rna, Bdkrb1 rna, Hmox1 rna, 6030452D12Rik rna, Ubr3 rna, Ikbke rna, Ctnna1 rna, Dcaf7 rna, Kndc1 rna, Camk1g rna, Dcaf5 rna, Hira rna, Ranbp2 rna, Kpnb1 rna, Mink1 rna, BC025446 rna, 1700019G17Rik rna, Ddx17 rna, Taar9 rna, Pgf rna, Mapk8ip2 rna, Rps2 rna, Slc25a4 rna, Chid1 rna, Slc25a1 rna, Pycrl rna, Tmprss3 rna, Gm6460 rna, Draxin rna, Tnxb rna, Fus rna, Rangap1 rna, Stk17b rna, Gtpbp6 rna, Fgfr4 rna, Miox rna, 2310061C15Rik rna, Tnrc6c rna, Nlrc5 rna, Epn1 rna, Dlst rna, Neu1 rna, Asb13 rna, Rere rna, Luc7l2 rna, Srsf1 rna, Ccnc rna, Ebf4 rna, Chd4 rna, Mknk2 rna, Hadh rna, Scarf2 rna, 2310036O22Rik rna, Acsf2 rna, Cxcr4 rna, Ddi2 rna, Mtch2 rna, Zfp692 rna, Ifngr2 rna, March6 rna, Rundc3a rna, Snhg3 rna, Kpna2 rna, Sox15 rna, BC005537 rna, Hdac10 rna, Pcsk7 rna, Npm3 rna, Pfkl rna, Gabarap rna, Serpina10 rna, Ddx51 rna, Sdk2 rna, Csnk1g2 rna, Pi4ka rna, Rnf115 rna, Sumo3 rna, Gnpat rna, Masp2 rna, Tbrg4 rna, Vamp2 rna, Sdf2l1 rna, Alg9 rna, Cth rna, Parvg rna, Tssk5 rna, Sh3rf1 rna, Zranb2 rna, Sec24c rna, Recql5 rna, Psmd6 rna, Parl rna, Rsl24d1 rna, Rnf5 rna, Mdn1 rna, Rab4b rna, Rexo1 rna, Thumpd3 rna, Atp13a2 rna, Pou2af1 rna, Timm23 rna, Chd3 rna, Tmbim6 rna, Ifrd2 rna, Srsf5 rna, Gnas rna, Smg5 rna, Hnrnpab rna, Mal rna, Pex19 rna, Srpr rna, Rnf4 rna, Olfr1163 rna, Traf2 rna, Bap1 rna, Aspa rna, Shisa5 rna, Acaca rna, Ddx50 rna, Olfr684 rna, Rbx1 rna, Coq6 rna, Dtnb rna, Eif4g1 rna, Morc2a rna, Opn5 rna, Anapc2 rna, Lrrc33 rna, Rabggtb rna, Pdia6 rna, Tcf3 rna, Glt8d1 rna, Wdr61 rna, Inhbb rna, Adnp2 rna, Ilf3 rna, Ubp1 rna, Ranbp3 rna, R3hdm1 rna, Mcm7 rna, Xrn2 rna, Hiat1 rna, Mcm4 rna, Pa2g4 rna, P2rx4 rna, Dand5 rna, Slc29a1 rna, Elovl1 rna, Ccna2 rna, Rbm38 rna, Dtymk rna, Appbp2 rna, ORF61 rna, Mef2d rna, Mkrn1 rna, Tkt rna, Ddx49 rna, Dgkz rna, Amy1 rna, Nat10 rna, Ankzf1 rna, Cabin1 rna, Ptp4a2 rna, Lactb2 rna, Pml rna, Imp3 rna, Polr2d rna, Bst2 rna, Emd rna, 2010204K13Rik rna, D4Wsu53e rna, Lrrc71 rna, Rcl1 rna, Arhgap23 rna, Ahcy rna, Bhlhe40 rna, Cyb5r1 rna, Bag3 rna, Ivns1abp rna, Lphn1 rna, Ak2 rna, Spcs3 rna, Tug1 rna, Nedd8 rna, B4galt1 rna, Pitpnm2 rna, 2410001C21Rik rna, Actc1 rna, Rasal1 rna, Rnf123 rna, TDPOZ1 rna, 1300001I01Rik rna, Xrcc6bp1 rna, Rer1 rna, Cyb5b rna, Pcnp rna, Stmn1 rna, Nup62 rna, Gna11 rna, Ncapd2 rna, Dpp7 rna, Vipas39 rna, Arfgap1 rna, Cd72 rna, Mll2 rna, Klhdc2 rna, Mll3 rna, Rmnd1 rna, 2810008D09Rik rna, Wdr77 rna, Slc35c2 rna, Tlk2 rna, Pdcd6 rna, Irf3 rna, Rgl2 rna, Rrnad1 rna, Clk1 rna, BC005624 rna, Zcchc17 rna, Fermt3 rna, Dync1li1 rna, Ing4 rna, Ace rna, Mettl22 rna, Tef rna, Dnaja3 rna, Pafah1b3 rna, Pdcd11 rna, Atp2a1 rna, Sall1 rna, Ctsa rna, Atg4d rna, Rbm6 rna, Slc25a12 rna, Psmb7 rna, Dctn2 rna, Ino80 rna, Chtop rna, Fbxl3 rna, Bmi1 rna, Csnk1d rna, Arl1 rna, Clcn4-2 rna, Tuba3a rna, Oxct1 rna, Trim25 rna, Tbc1d23 rna, Pnp rna, Mbtd1 rna, Trim11 rna, Akt3 rna, Kif1c rna, Prpsap1 rna, Smap2 rna, Larp1 rna, Olfr456 rna, Supt4h1 rna, Spata2 rna, Uhrf1bp1l rna, Sae1 rna). rna immunoprecipitation, B cell, spleen, PMID 23553835